Nickel and cobalt are essential trace elements for many living organisms. To acquire sufficient cobalt or nickel for metabolism, bacteria have a variety of high-affinity uptake systems.

Nickel/Cobalt Uptake Transporters. Updated by VV

CbtJKL cobalt ABC transporter (as in Sinorhizobium meliloti) Expression of the cbtJKLgenes is controlled by (cobalt-loaded) cobalamin interacting at the B12riboswitch, located within this large upstream region, cbtJtranscription is repressed upon addition of cobalt or vitamin B12, and deletions in the B12riboswitch resulted in constitutive cbtJKL transcription. PMID 21725018

Functional variants:

1. CbiMNQO: cobalt ABC transporter (as in Salmonella typhimurium). CbiM and CbiQ are integral membrane components. CbiO is an ATPase. Small component CbiN has two predicted transmembrane segments and a 40-60aa length loop between, which is most likely extracytoplasmic and could be involved in the substrate recognition since all CbiMNQO transporters lack a classical substrate-binding component of ABC transporters.
2. NikMNQO: nickel ABC transporter (as in Streptococcus salivarius). NikM and NikN components could be fused in a single gene. NikM, NikQ and NikO are similar to CbiM, CbiQ and CbiO, respectively. NikN and CbiN have the same topology prediction but are not similar on the sequence level.
3. NikKLMQO: nickel ABC transporter (as in Actinobacilus spp.). This variation of NiMQO transporter lack the NikN component, and have instead unsimilar component NikL, which also has a predited topology with two transmembrane segments and about 100aa length loop between. In all cases except three cyanobacteria (that are all Gram-negative bacteria), nikLMQO is accompanied by an additional periplasmic component NikK, which has a signal peptide, and could be a substrate-binding component of ttransporter.
4.NiCoT: secondary nickel/cobalt transporter (the same specificity to Co and Ni, but the preference is mixed from case to case)
5. HupE: secondary nickel/cobalt transporter (mostly predicted to be nickel-specific, and only in marine cyanobacteria it is predicted to be a cobalt-specific).
6. UreH: secondary nickel transporter
7. NikABCDE: primary nickel transporter (ABC cassete). NikA is a periplasmic substrate-binding component, NikB and NikC are permease components, and NikD and NikE are ATPases. There is quite diverged branch of the nickel-specific nikABCDE transporters (frpm phylogenetic analysis) described here in a separate column (NikABCDE2).
8. CbtA: predicted cobalt transporter (secondary)
9. CbtC: predicted cobalt transporter (secondary)

All other variant codes (two to three digits) are combination of the above nine (some organisms contains several nickel transporters or both nickel and cobalt transporters).

Predictions of nickel specificity was based on the positional clustering with genes encoding Nickel-dependent enzymes (urease, NiFe hydrogenase, CO dehydrogenase, Ni-containing superoxide dismutase in cyanobacteria and Coenzyme F420-reducing hydrogenase in methanogenes) and on the predited binding sites of the nickel repressor NikR (to be published).
Predictions of cobalt specificity was based on the positional clustering with genes involved in the biosynthesis of cobalt-containing coenzyme B12 and on the predited regulatory elements (B12 riboswitches).
Rodionov DA, Vitreschak AG, Mironov AA, Gelfand MS. (2003) Comparative genomics of the vitamin B12 metabolism and regulation in prokaryotes. Journal of Biological Chemistry, 278(42): 41148-59.

These are the curators' notes on the SEED subsystem Transport of Nickel and Cobalt.